Post-translational Modifications (PTMs) that Modulate the Retinoic Acid-Inducible Gene I (RIG-I)-like receptor (RLR)–Mitochondrial Antiviral Signaling Protein (MAVS) Signaling Pathway
Post-translational Control of Intracellular Pathogen Sensing Pathways. Cindy Chiang, et al. Trends Immunol. ;38(1):39-52. PMC5580928, F1

Post-translational Modifications (PTMs) that Modulate the Retinoic Acid-Inducible Gene I (RIG-I)-like receptor (RLR)–Mitochondrial Antiviral Signaling Protein (MAVS) Signaling Pathway. Schematic of the signaling pathway triggered by the intracellular viral double-stranded RNA (dsRNA) sensors RIG-I and melanoma differentiation-associated protein 5 (MDA5) and their shared adaptor MAVS localized at the mitochondrion. Activation of this pathway leads to the gene expression of type I interferons (IFNs) and other proinflammatory cytokines via TANK-binding kinase 1 (TBK1) and IKK family kinases and downstream transcription factors, primarily IRF3 and nuclear factor kappa B (NF-κB). This figure further illustrates the PTMs and responsible enzymes that modulate the signaling activity or protein abundance of RIG-I, MDA5, and MAVS. The details of the post-translational control mechanisms and specific residues modified in RIG-I, MDA5, and MAVS are described in the text. Unbroken arrows indicate direct effects or signaling events. Broken arrows indicate events that are indirect or that have not yet been completely established. Abbreviations: Ac, acetylation; CARD, caspase activation and recruitment domain; CTD, carboxy-terminal domain; P, phosphate; Ub, ubiquitin; K63-(Ub)n, K63-linked ubiquitination; K48-(Ub)n, K48-linked ubiquitination. Red/orange signifies inhibitory PTMs; blue/green indicates positive regulatory PTMs.

Possible Homo sapiens genes, matched automatically to the figure's text: C2, RIOK3, CTD, RNF125, USP15, TRIM25, RNF5, USP3, USP21, CYLD, HDAC6, TRIM4, MEX3C, MAVS, USP4, RNF122, TBK1, IRF3
